Cerebrotendinous Xanthomatosis (CTX)
Source: PathBank, through Pathway Commons. Organism: Homo sapiens.
Pathway Commons derived these pairs by rule from the database's reactions. Any PMIDs belong to those reactions, and may not test the pair.

Binary relations derived from the pathway's reactions:
ACOX2 catalyses a step that precedes the step catalysed by HSD17B4 [PMID 8387517, 8902629, 8943006, 9089413, 9271077, 10709654 and 3 more].
AKR1C4 catalyses a step that precedes the step catalysed by CYP27A1.
AKR1D1 catalyses a step that precedes the step catalysed by AKR1C4 [PMID 7508385, 11158055, 12543708, 12604236, 18624455]; CYP8B1.
BAAT catalyses a step that precedes the step catalysed by SLC27A5 [PMID 2037576, 8034703, 9153233, 10092594, 10479480, 10578051 and 18 more].
CYP27A1 catalyses a step that precedes the step catalysed by CYP7B1 [PMID 8443234, 8496670, 9215552, 9660774, 10588945, 11408283 and 8 more]; SLC27A5.
CYP46A1 catalyses a step that precedes the step catalysed by CYP39A1 [PMID 10377398, 10748047, 11969205, 14640697].
CYP7A1 catalyses a step that precedes the step catalysed by HSD3B7 [PMID 2384150, 9802883, 10588945, 11067870, 12093894, 12543708 and 2 more].
CYP7B1 catalyses a step that precedes the step catalysed by CYP27A1, CYP7A1; HSD3B7 [PMID 2384150, 9802883, 10588945, 11067870, 12093894, 12543708 and 1 more].
CYP8B1 catalyses a step that precedes the step catalysed by AKR1D1 [PMID 1400444, 7508385, 10051404, 12543708].
HSD17B4 catalyses a step that precedes the step catalysed by ACOX2 [PMID 7775433, 10407780, 11181649]; SCP2 [PMID 1679347, 1703300, 7487879, 8188243, 8656081, 8902629 and 12 more].
HSD3B7 catalyses a step that precedes the step catalysed by CYP8B1 [PMID 1400444, 10051404, 11067870, 12679481].
LIPA catalyses a step that precedes the step catalysed by CYP46A1, CYP7A1, CYP7B1.
CE(22:2(13Z,16Z)) is consumed under control of LIPA.
Coenzyme A is consumed under control of SCP2, SLC27A5.
acceptor is consumed under control of ACOX2 [PMID 8387517].
glycine is consumed under control of BAAT [PMID 11980911].
3alpha,7alpha-dihydroxy-5beta-cholestan-26-oyl-CoA is consumed under control of ACOX2 [PMID 8387517, 8943006].
choloyl-CoA is consumed under control of BAAT, SLC27A5.
taurine is consumed under control of BAAT [PMID 10884298, 11980911].
cholesterol is consumed under control of CH25H [PMID 9852097]; CYP46A1 [PMID 10377398, 11969205, 14640697, 19286353]; CYP7A1 [PMID 1175606, 2384150, 7925343, 11013305, 12093894, 12543708 and 3 more]; CYP7B1 [PMID 2384150, 12093894, 12543708].
Each of cholic acid, diphosphate(4-) is consumed under control of SLC27A5.
Each of 3alpha,7alpha,12alpha-trihydroxy-5beta-cholestan-26-al, 3alpha,7alpha-dihydroxy-5beta-cholestan-26-al, 5beta-cholestane-3alpha,7alpha,26-triol is consumed under control of CYP27A1 [PMID 1708392, 9660774].
5beta-cholestane-3alpha,7alpha,12alpha-triol is consumed under control of CYP27A1 [PMID 1708392, 2019602, 7915755, 8827518, 9660774, 16278884].
Each of 3alpha,7alpha-dihydroxy-5beta-cholestan-26-oic acid, 3alpha,7alpha,12alpha-trihydroxy-5beta-cholestan-26-oic acid is consumed under control of SLC27A5 [PMID 10479480, 10749848, 11980911].
5beta-cholestane-3alpha,7alpha,12alpha,26-tetrol is consumed under control of CYP27A1 [PMID 1708392, 9210654, 9660774].
hydrogen donor is consumed under control of CH25H [PMID 9852097].
Each of 7alpha-hydroxycholesterol, 7alpha,26-dihydroxycholesterol is consumed under control of HSD3B7 [PMID 11067870, 12679481].
7alpha-hydroxycholest-4-en-3-one is consumed under control of CYP8B1 [PMID 1400444, 10051404].
7alpha,12alpha-dihydroxy-5beta-cholestan-3-one is consumed under control of AKR1C4 [PMID 11158055, 12543708].
7alpha-hydroxy-5beta-cholestan-3-one is consumed under control of AKR1C4 [PMID 11158055, 12543708]; AKR1D1.
3alpha,7alpha,12alpha-trihydroxy-24-oxo-5beta-cholestan-26-oyl-CoA is consumed under control of ACOX2; SCP2 [PMID 1703300, 10706581, 12543708].
Each of 3alpha,7alpha-dihydroxy-5beta-cholest-24-enoyl-CoA, 3alpha,7alpha,24-trihydroxy-5beta-cholestan-26-oyl-CoA, 3alpha,7alpha,12alpha-trihydroxy-5beta-cholest-24-en-26-oyl-CoA is consumed under control of HSD17B4 [PMID 8902629, 16766224].
3alpha,7alpha,12alpha,24-tetrahydroxy-5beta-cholestan-26-oyl-CoA is consumed under control of HSD17B4.
5beta-cholestane-3alpha,7alpha-diol is consumed under control of CYP27A1 [PMID 1708392, 2019602, 9660774, 11454857].
7alpha,12alpha-dihydroxycholest-4-en-3-one is consumed under control of AKR1D1 [PMID 7508385, 12543708].
chenodeoxycholoyl-CoA is consumed under control of BAAT [PMID 10817395, 10944470, 11454857, 11673457, 11980911]; SLC27A5.
(24S)-24-hydroxycholesterol is consumed under control of CYP39A1 [PMID 10748047].
25-hydroxycholesterol is consumed under control of CYP7B1 [PMID 9802883, 10588945, 18252231, 18855023, 19439420, 21214876].
(25R)-cholest-5-ene-3beta,26-diol is consumed under control of CYP27A1, CYP7A1, CYP7B1.
3beta-hydroxycholest-5-en-26-oic acid is consumed under control of CYP7B1.
3beta,7alpha-Dihydroxy-5-cholestenoate is consumed under control of HSD3B7.
CE(22:2(13Z,16Z)) is used to produce cholesterol, hexadecanoic acid.
Coenzyme A is used to produce 3alpha,7alpha,12alpha-trihydroxy-24-oxo-5beta-cholestan-26-oyl-CoA, 3alpha,7alpha-dihydroxy-5beta-cholestan-26-oyl-CoA, choloyl-CoA, propionyl-CoA.
acceptor is used to produce 3alpha,7alpha,12alpha-trihydroxy-5beta-cholest-24-en-26-oyl-CoA, electron donor.
glycine is used to produce Coenzyme A, glycochenodeoxycholic acid; glycocholate [PMID 3741411, 6884990, 10884298, 12239217, 12543708, 15026425].
3alpha,7alpha-dihydroxy-5beta-cholestan-26-oyl-CoA is used to produce 3alpha,7alpha-dihydroxy-5beta-cholest-24-enoyl-CoA [PMID 8387517, 8943006].
choloyl-CoA is used to produce ATP, Coenzyme A, cholic acid, glycocholate, taurocholic acid.
taurine is used to produce Coenzyme A, taurochenodeoxycholic acid, taurocholic acid.
cholesterol is used to produce (25R)-cholest-5-ene-3beta,26-diol, hydrogen acceptor; 7alpha-hydroxycholesterol [PMID 2384150, 12093894, 12543708]; (24S)-24-hydroxycholesterol [PMID 10377398, 11969205, 14640697]; 25-hydroxycholesterol [PMID 9852097].
cholic acid is used to produce chenodeoxycholic acid.
3alpha,7alpha,12alpha-trihydroxy-5beta-cholestan-26-al is used to produce 3alpha,7alpha,12alpha-trihydroxy-5beta-cholestan-26-oic acid [PMID 1591235, 1708392, 5723340, 5914340, 9660774].
5beta-cholestane-3alpha,7alpha,12alpha-triol is used to produce 5beta-cholestane-3alpha,7alpha,12alpha,26-tetrol [PMID 271969, 1591235, 1708392, 2019602, 4026854, 7077149 and 1 more].
3alpha,7alpha-dihydroxy-5beta-cholestan-26-oic acid is used to produce 3alpha,7alpha-dihydroxy-5beta-cholestan-26-oyl-CoA [PMID 10479480, 10749848, 11980911].
5beta-cholestane-3alpha,7alpha,12alpha,26-tetrol is used to produce 3alpha,7alpha,12alpha-trihydroxy-5beta-cholestan-26-al [PMID 1708392, 9660774]; 5beta-cyprinol sulfate.
hydrogen donor is used to produce 25-hydroxycholesterol, hydrogen acceptor.
7alpha-hydroxycholesterol is used to produce 7alpha-hydroxycholest-4-en-3-one [PMID 11067870, 12679481].
7alpha-hydroxycholest-4-en-3-one is used to produce 7alpha,12alpha-dihydroxycholest-4-en-3-one [PMID 1400444, 10051404].
diphosphate(4-) is used to produce ATP, Coenzyme A, cholic acid.
Each of 3alpha,7alpha,12alpha-trihydroxy-5beta-cholestan-26-oic acid, 3alpha,7alpha,12alpha,24-tetrahydroxy-5beta-cholestan-26-oyl-CoA is used to produce 3alpha,7alpha,12alpha-trihydroxy-24-oxo-5beta-cholestan-26-oyl-CoA.
7alpha,26-dihydroxycholesterol is used to produce 7 α,26-Dihydroxy-4-cholesten-3-one.
7alpha,12alpha-dihydroxy-5beta-cholestan-3-one is used to produce 5beta-cholestane-3alpha,7alpha,12alpha-triol [PMID 1591235, 3459552, 11158055, 12543708].
7alpha-hydroxy-5beta-cholestan-3-one is used to produce 7alpha-hydroxycholest-4-en-3-one; 5beta-cholestane-3alpha,7alpha-diol [PMID 1554355, 1591235, 3459552, 11158055, 12543708].
3alpha,7alpha,12alpha-trihydroxy-24-oxo-5beta-cholestan-26-oyl-CoA is used to produce 3alpha,7alpha,12alpha-trihydroxy-5beta-cholest-24-en-26-oyl-CoA, choloyl-CoA, electron donor; propionyl-CoA [PMID 1703300, 10706581, 12543708].
3alpha,7alpha-dihydroxy-5beta-cholest-24-enoyl-CoA is used to produce 3alpha,7alpha,24-trihydroxy-5beta-cholestan-26-oyl-CoA [PMID 8902629, 11181649, 16766224].
3alpha,7alpha,24-trihydroxy-5beta-cholestan-26-oyl-CoA is used to produce chenodeoxycholoyl-CoA.
3alpha,7alpha-dihydroxy-5beta-cholestan-26-al is used to produce 3alpha,7alpha-dihydroxy-5beta-cholestan-26-oic acid [PMID 1708392, 8155713, 9538213, 9660774, 11182138].
3alpha,7alpha,12alpha-trihydroxy-5beta-cholest-24-en-26-oyl-CoA is used to produce 3alpha,7alpha,12alpha,24-tetrahydroxy-5beta-cholestan-26-oyl-CoA [PMID 11330072].
5beta-cholestane-3alpha,7alpha-diol is used to produce 5beta-cholestane-3alpha,7alpha,26-triol [PMID 1708392, 2019602, 9660774].
7alpha,12alpha-dihydroxycholest-4-en-3-one is used to produce 7alpha,12alpha-dihydroxy-5beta-cholestan-3-one [PMID 7508385, 12543708].
5beta-cholestane-3alpha,7alpha,26-triol is used to produce 3alpha,7alpha-dihydroxy-5beta-cholestan-26-al [PMID 1708392, 5487878, 6338006, 6379302, 9660774].
chenodeoxycholoyl-CoA is used to produce chenodeoxycholic acid, glycochenodeoxycholic acid, glycocholate, taurochenodeoxycholic acid.
(24S)-24-hydroxycholesterol is used to produce 24R-cholest-5-en-3beta,7-alpha,24-triol.
25-hydroxycholesterol is used to produce 7alpha,25-dihydroxycholesterol [PMID 10588945].
(25R)-cholest-5-ene-3beta,26-diol is used to produce 3beta-hydroxycholest-5-en-26-oic acid, 7alpha,26-dihydroxycholesterol.
3beta-hydroxycholest-5-en-26-oic acid is used to produce 3beta,7alpha-Dihydroxy-5-cholestenoate.
3beta,7alpha-Dihydroxy-5-cholestenoate is used to produce 7alpha-hydroxy-3-oxo-4-cholestenoic acid.
ACOX2 controls production of electron donor; 3alpha,7alpha-dihydroxy-5beta-cholest-24-enoyl-CoA [PMID 8387517, 8943006]; 3alpha,7alpha,12alpha-trihydroxy-5beta-cholest-24-en-26-oyl-CoA [PMID 8387517, 8943006, 10709654].
AKR1C4 controls production of 5beta-cholestane-3alpha,7alpha,12alpha-triol, 5beta-cholestane-3alpha,7alpha-diol [PMID 11158055, 12543708].
AKR1D1 controls production of 7alpha-hydroxycholest-4-en-3-one; 7alpha,12alpha-dihydroxy-5beta-cholestan-3-one [PMID 7508385, 12543708].
BAAT controls production of Coenzyme A, glycochenodeoxycholic acid, taurocholic acid; glycocholate, taurochenodeoxycholic acid [PMID 2037576, 8034703, 10884298, 11980911, 12543708, 12663868 and 1 more].
CH25H controls production of hydrogen acceptor; 25-hydroxycholesterol [PMID 9852097].
CYP27A1 controls production of 3alpha,7alpha,12alpha-trihydroxy-5beta-cholestan-26-al, 3alpha,7alpha-dihydroxy-5beta-cholestan-26-al, 3alpha,7alpha-dihydroxy-5beta-cholestan-26-oic acid [PMID 1708392, 9660774]; 5beta-cholestane-3alpha,7alpha,12alpha,26-tetrol, 5beta-cholestane-3alpha,7alpha,26-triol [PMID 1708392, 2019602, 9660774]; 3alpha,7alpha,12alpha-trihydroxy-5beta-cholestan-26-oic acid [PMID 1708392, 9210654, 9660774]; 3beta-hydroxycholest-5-en-26-oic acid [PMID 8078928, 9215552, 9660774, 14622972].
CYP39A1 controls production of 24R-cholest-5-en-3beta,7-alpha,24-triol.
CYP46A1 controls production of (24S)-24-hydroxycholesterol [PMID 10377398, 11969205, 14640697, 19286353].
CYP7A1 controls production of 7alpha-hydroxycholesterol [PMID 2384150, 12093894, 12543708, 21147774]; 7alpha,26-dihydroxycholesterol [PMID 9802883, 10588945].
CYP7B1 controls production of 7alpha,26-dihydroxycholesterol [PMID 9802883, 10588945]; 7alpha,25-dihydroxycholesterol [PMID 10588945]; (25R)-cholest-5-ene-3beta,26-diol, 3beta,7alpha-Dihydroxy-5-cholestenoate.
CYP8B1 controls production of 7alpha,12alpha-dihydroxycholest-4-en-3-one [PMID 1400444, 10051404].
HSD17B4 controls production of 3alpha,7alpha,12alpha-trihydroxy-24-oxo-5beta-cholestan-26-oyl-CoA, 3alpha,7alpha,24-trihydroxy-5beta-cholestan-26-oyl-CoA [PMID 8902629, 16766224]; 3alpha,7alpha,12alpha,24-tetrahydroxy-5beta-cholestan-26-oyl-CoA, chenodeoxycholoyl-CoA.
HSD3B7 controls production of 7 α,26-Dihydroxy-4-cholesten-3-one, 7alpha-hydroxy-3-oxo-4-cholestenoic acid; 7alpha-hydroxycholest-4-en-3-one [PMID 11067870, 12679481].
LIPA controls production of cholesterol, hexadecanoic acid.
SCP2 controls production of choloyl-CoA; propionyl-CoA [PMID 1703300, 8656081, 9245689, 10706581, 11734571, 12543708 and 1 more].
SLC27A5 controls production of 3alpha,7alpha,12alpha-trihydroxy-24-oxo-5beta-cholestan-26-oyl-CoA, ATP, Coenzyme A, chenodeoxycholic acid, cholic acid; 3alpha,7alpha-dihydroxy-5beta-cholestan-26-oyl-CoA [PMID 10479480, 10749848, 11980911].
Coenzyme A reacts with 3alpha,7alpha,12alpha-trihydroxy-24-oxo-5beta-cholestan-26-oyl-CoA, 3alpha,7alpha,12alpha-trihydroxy-5beta-cholestan-26-oic acid, 3alpha,7alpha-dihydroxy-5beta-cholestan-26-oic acid.
acceptor reacts with 3alpha,7alpha,12alpha-trihydroxy-24-oxo-5beta-cholestan-26-oyl-CoA.
glycine reacts with choloyl-CoA; chenodeoxycholoyl-CoA [PMID 6884990, 12810727].
choloyl-CoA reacts with diphosphate(4-), taurine.
taurine reacts with chenodeoxycholoyl-CoA [PMID 11980911].
cholesterol reacts with hydrogen donor.
cholic acid reacts with chenodeoxycholoyl-CoA.

Genes (16): ACOX2, AKR1C4, AKR1D1, BAAT, CH25H, CYP27A1, CYP39A1, CYP46A1, CYP7A1, CYP7B1, CYP8B1, HSD17B4, HSD3B7, LIPA, SCP2, SLC27A5
Small molecules (51): (24S)-24-hydroxycholesterol; (25R)-cholest-5-ene-3beta,26-diol; 24R-cholest-5-en-3beta,7-alpha,24-triol; 25-hydroxycholesterol; 3alpha,7alpha,12alpha,24-tetrahydroxy-5beta-cholestan-26-oyl-CoA; 3alpha,7alpha,12alpha-trihydroxy-24-oxo-5beta-cholestan-26-oyl-CoA; 3alpha,7alpha,12alpha-trihydroxy-5beta-cholest-24-en-26-oyl-CoA; 3alpha,7alpha,12alpha-trihydroxy-5beta-cholestan-26-al; 3alpha,7alpha,12alpha-trihydroxy-5beta-cholestan-26-oic acid; 3alpha,7alpha,24-trihydroxy-5beta-cholestan-26-oyl-CoA; 3alpha,7alpha-dihydroxy-5beta-cholest-24-enoyl-CoA; 3alpha,7alpha-dihydroxy-5beta-cholestan-26-al; 3alpha,7alpha-dihydroxy-5beta-cholestan-26-oic acid; 3alpha,7alpha-dihydroxy-5beta-cholestan-26-oyl-CoA; 3beta,7alpha-Dihydroxy-5-cholestenoate; 3beta-hydroxycholest-5-en-26-oic acid; 5beta-cholestane-3alpha,7alpha,12alpha,26-tetrol; 5beta-cholestane-3alpha,7alpha,12alpha-triol; 5beta-cholestane-3alpha,7alpha,26-triol; 5beta-cholestane-3alpha,7alpha-diol; 5beta-cyprinol sulfate; 7 α,26-Dihydroxy-4-cholesten-3-one; 7alpha,12alpha-dihydroxy-5beta-cholestan-3-one; 7alpha,12alpha-dihydroxycholest-4-en-3-one; 7alpha,25-dihydroxycholesterol; 7alpha,26-dihydroxycholesterol; 7alpha-hydroxy-3-oxo-4-cholestenoic acid; 7alpha-hydroxy-5beta-cholestan-3-one; 7alpha-hydroxycholest-4-en-3-one; 7alpha-hydroxycholesterol; ATP; CE(22:2(13Z,16Z)); Coenzyme A; acceptor; chenodeoxycholic acid; chenodeoxycholoyl-CoA; cholesterol; cholic acid; choloyl-CoA; diphosphate(4-); electron donor; glycine; glycochenodeoxycholic acid; glycocholate; hexadecanoic acid; hydrogen acceptor; hydrogen donor; propionyl-CoA; taurine; taurochenodeoxycholic acid; taurocholic acid